Monocrotophos
Oncorhynchus mykiss, Comparative Toxicogenomics Database, MeSH D008999

Monocrotophos results in increased expression of mRNA:
- CYP11A1, CYP17 (PMID 25317747)

Interactions in context:
- N-(2-(4-bromocinnamylamino)ethyl)-5-isoquinolinesulfonamide inhibits the reaction [Monocrotophos results in increased expression of CYP11A1 mRNA] (PMID 25317747)
- N-(2-(4-bromocinnamylamino)ethyl)-5-isoquinolinesulfonamide inhibits the reaction [Monocrotophos results in increased expression of CYP17 mRNA] (PMID 25317747)

Effects on cell and tissue processes:
- Monocrotophos results in decreased cell population proliferation, in Gonads, Cell Line (PMID 25317747)
